Category: Leukocyte Ig-like Receptors
Organism: Homo sapiens
Source: HPMR, subclass

Members (7):
1. LILRA1, LILRA3, LILRB1, LILRB2, LILRB3, LILRB4, LILRB5